MNXR147435: N-acetylneuraminate,ferrocytochrome-b5:oxygen oxidoreductase (N-acetyl-hydroxylating)

Reaction: N-acetylneuraminate + 2 Ferrocytochrome b5 + O2 = N-glycoloylneuraminate + 2 Ferricytochrome b5 + H2O
Not balanced or not checked.
Compounds:
- N-acetylneuraminate (MNXM1106046; chebi:35418), C11H18NO9, charge -1, SMILES CC(=O)N[C@H]1[C@H]([C@H](O)[C@H](O)CO)OC(O)(C(=O)[O-])C[C@@H]1O
- Ferrocytochrome b5 (MNXM726619; seedM:cpd11797)
- O2 (MNXM735438; chebi:15379), O2, charge 0, SMILES O=O
- N-glycoloylneuraminate (MNXM1106131; chebi:29025), C11H18NO10, charge -1, SMILES O=C(CO)N[C@H]1[C@H]([C@H](O)[C@H](O)CO)OC(O)(C(=O)[O-])C[C@@H]1O
- Ferricytochrome b5 (MNXM726600; seedM:cpd11795)
- H2O (WATER; mnx:WATER), H2O, charge 0, SMILES [H]O[H]
EC numbers: 1.14.18.2 (CMP-N-acetylneuraminate monooxygenase)

The same reaction in each source database:
- ModelSEED rxn06047 (N-acetylneuraminate,ferrocytochrome-b5:oxygen oxidoreductase (N-acetyl-hydroxylating); N-acetylneuraminate,ferrocytochrome-b5:oxygen oxidoreductase; R01803): O2 + 2 H+ + Neu5Ac + 2 Ferrocytochrome b5 = H2O + NeuNGc + 2 Ferricytochrome b5
